A KEGG ortholog group

Pathways:
Biosynthesis of siderophore group nonribosomal peptides (map01053)

Functional classification:
KEGG Orthology (KO) > Brite Hierarchies > Protein families: metabolism > Polyketide biosynthesis proteins
Polyketide biosynthesis proteins > Nonribosomal peptide synthetase (NRPS) > Nonlinear NRPS > Mycobactin synthetase

The ortholog described above: mycobactin salicyl-AMP ligase
KEGG ortholog K04787
Symbol: mbtA
EC: 6.3.2.-

Genes in model organisms:
Mycobacterium tuberculosis H37Rv: mbtA

Cross-references:
COG: COG1021

References:
Quadri LE et al. Identification of a Mycobacterium tuberculosis gene cluster encoding the biosynthetic enzymes for assembly of the virulence-conferring siderophore mycobactin. Chem Biol 5:631-45 (1998) PMID:9831524
